Caption: One pathway involves descending input from the ACC to the PFC and then to the PAG. Another descending pathway arrives at the PAG from the insula via the amygdala. A descending pathway from the PAG through the RVM to the dorsal horn of the spinal cord influences nociceptive afferent transmission. Adapted from Science () and Nature Reviews Neuroscience ().
Paper: Pain imaging in health and disease — how far have we come?. Petra Schweinhardt, et al. J Clin Invest. 2010 Nov 1;120(11):3788-3797. PMC2964988, F2
Pathway figure: Pain imaging in health and disease — how far have we come?
